Text mining of the figure suggests these Homo sapiens genes: INA, ACHE, TH
Text mining of the figure suggests these Mus musculus genes: ap, Kap, Ina, Ache, 106821731, Th, gs, Gs

Caption: Red fill indicates genes positively correlated with lesion burden.
Paper: Hepatic transcript signatures predict atherosclerotic lesion burden prior to a 2-year high cholesterol, high fat diet challenge. Sobha Puppala, et al. PLoS One. 2022;17(8):e0271514. PMC9352111, F5
Pathway figure: EIF2 signaling pathway: Male 2-year turquoise module
